Complex: ITGA5-ITGB1-SPP1 complex
Species: Homo sapiens
Database: CORUM
Synonyms: integrin complex
Functions: protein binding; cell adhesion
Purification: affinity chromatography technology
Reference: PMID 16005200

Subunits (3):
- ITGB1 (integrin subunit beta 1): Integrin beta-1
- SPP1 (secreted phosphoprotein 1): Osteopontin
- ITGA5 (integrin subunit alpha 5): Integrin alpha-5
